Candidate Homo sapiens genes, from OCR of the figure and alias matching: C3, C2, C5, NLRP3, CD46, CTSD, ATG16L1, C6, C7, C9, CTSL, MTOR

Caption: The activation of the complement system and its functions. (A) Complement from the liver into circulation can be activated via three canonical pathways, namely classical, lectin, and alternative. All three pathways lead to the formation of C3 and C5 convertases. C3 convertase cleaves C3 into biologically active C3a and C3b, and C5 convertase cleaves C5 into biologically active C5a and C5b. The C5b fragments initiate the formation of the membrane attack complex (MAC), which functions to cause osmotic lysis. Other complement component functions include C3b acting as an opsonin, while C3a and C5a anaphylatoxins induce inflammation via C3aR and C5aR, respectively. (B) Cells can secrete C3 and C5 components to the extracellular space, where they get activated by C3 and C5 convertases, respectively. The activated fragments, C3a and C5a, can signal via their respective receptors to induce NLRP3 inflammasome formation and cytokine release. Stimulation of the CD46 receptor can activate intracellular C5, allowing C5a–C5aR1 signaling to induce the production of reactive oxygen species (ROS) rnd NLRP3 assembly [66]. Intracellular C3 ban regulate autophagy by binding to autophagy-related protein 16-1 (ATG16L1) [67]. Intracellular complement activation can also occur in subcellular compartments. In lysosomes, cathepsin L (CTSL) and cathepsin (CTSD) can activate C3 and C5, respectively, to promote cell survival and tumorigenesis [55,57]
Paper: Sphingolipid Signaling and Complement Activation in Glioblastoma: A Promising Avenue for Therapeutic Intervention. Alhaji H. Janneh, et al. Biochem (Basel). 2024 Jun 10;4(2). PMC11185840, F3
Pathway figure: Activation of the complement system and its functions
